Possible Homo sapiens genes, matched automatically to the figure's text: NAMPT, BMAL1, SIRT1, SIRT6, CLOCK, RORA

Caption: Core clock feedback loop and interactors. The core clock is composed of transcriptional activators (green) and suppressors (red). The heterodimer of the basic helix-loop-helix transcription factors (BMAL1 and either CLOCK or the clock paralog NPAS2, which is not shown here) represents the forward limb of the clock in mammalian cells. BMAL1:CLOCK heterodimers bind to genomic enhancer elements, activating the transcription of circadian clock output genes during the dark period in nocturnal rodents. There are 2 repressor pathways which are active during the lights-on period. Increased transcription and activity of the transcriptional repressors Rev-erbα and Rev-erbβ results in the suppression of BMAL1, constituting a feedback loop that inhibits the forward limb. The second pathway involves heterodimers of cryptochrome (CRY) and period (PER) proteins. This heterodimer represses the transcriptional activity of the BMAL1:CLOCK/NPAS2 heterodimers. Competition for binding to ROR/REV-ERB Response Element (RRE) between the Rev-erb transcriptional repressors with RORα/γ, which are transcriptional activators, contributes to rhythms in the period of transcriptional activation or repression of large clusters of genes involved in metabolic processes. Examples of how the activity of this clock is modulated by nutrient sensors are included. Several of the transcription factors contain a Per-Arnt-Sim (PAS) domain that is responsive to metabolites, xenobiotics, and oxygen levels. SIRT1 suppresses transcriptional activity of BMAL1:CLOCK heterodimers, providing a link between the core clock to nicotinamide adenine dinucleotide (NAD+) biosynthesis by nicotinamide phosphoribosyl transferase (NAMPT). NAD acts as a coenzyme in oxygen-reduction (redox) reactions and is a substrate for Sirtuins (SIRT) that use NAD+ to remove acetyl groups from proteins. adenosine monophosphate–activated protein kinase C (AMPK) is a cellular energy sensor that regulates clock activity through phosphorylating and destabilizing CRY and PER proteins. CRY proteins also form ligand-dependent heterodimers with glucocorticoid receptors (GRs) to repress their activity. This is a simplified schematic and does not include epigenetic modifiers that interact with the core clock genes to affect rhythms in the expression of thousands of genes.
Paper: The Importance of Keeping Time in the Liver. Kyle S McCommis, et al. Endocrinology. 2021 Feb;162(2):bqaa230. PMC7799431, F1
Pathway figure: Importance of Keeping Time in the Liver
